Left side:
- a 7(1)-hydroxybacteriochlorophyllide c [7-hydroxybacteriochlorophyllide c(1−)]: CHEBI:90969; formula C32H29MgN4O5R2, charge -1; SMILES *CC1=C(CO)C2=[N+]3C1=Cc1c(*)c4c5n1[Mg-2]31n3c(c(C(C)O)c(C)c3=C(C)C3=[N+]1C(=C5CC4=O)[C@@H](CCC(=O)[O-])[C@@H]3C)=C2
- S-adenosyl-L-methionine [S-adenosyl-L-methionine zwitterion]: CHEBI:59789; formula C15H23N6O5S, charge 1; SMILES C[S+](CC[C@H]([NH3+])C(=O)[O-])C[C@H]1O[C@@H](n2cnc3c(N)ncnc32)[C@H](O)[C@@H]1O
- H2O [water]: CHEBI:15377; formula H2O, charge 0; SMILES O
Right side:
- a 7(1),7(1)-dihydroxybacteriochlorophyllide c [7,7-dihydroxybacteriochlorophyllide c(1−)]: CHEBI:136513; formula C32H29MgN4O6R2, charge -1; SMILES *CC1=C(C(O)O)C2=[N+]3C1=Cc1c(*)c4c5n1[Mg-2]31n3c(c(C(C)O)c(C)c3=C(C)C3=[N+]1C(=C5CC4=O)[C@@H](CCC(=O)[O-])[C@@H]3C)=C2
- 5'-deoxyadenosine: CHEBI:17319; formula C10H13N5O3, charge 0; SMILES C[C@H]1O[C@@H](n2cnc3c(N)ncnc32)[C@H](O)[C@@H]1O
- L-methionine [L-methionine zwitterion]: CHEBI:57844; formula C5H11NO2S, charge 0; SMILES CSCC[C@H]([NH3+])C(=O)[O-]
- H(+) [hydron]: CHEBI:15378; formula H, charge 1; SMILES [H+]
Reaction SMILES (left to right): *CC1=C(CO)C2=[N+]3/C1=C\C1=C(/*)C4=C5C(=C6[C@@H](CCC(=O)[O-])[C@H](C)C7=[N+]6[Mg-2]3(N51)N1/C(=C\2)C(C(C)O)=C(C)/C1=C/7C)CC4=O.C[S+](CC[C@H]([NH3+])C(=O)[O-])C[C@H]1O[C@@H](N2C=NC3=C2N=CN=C3N)[C@H](O)[C@@H]1O.[H]O[H]>>*CC1=C(C(O)O)C2=[N+]3/C1=C\C1=C(/*)C4=C5C(=C6[C@@H](CCC(=O)[O-])[C@H](C)C7=[N+]6[Mg-2]3(N51)N1/C(=C\2)C(C(C)O)=C(C)/C1=C/7C)CC4=O.C[C@H]1O[C@@H](N2C=NC3=C(N)N=CN=C32)[C@H](O)[C@@H]1O.CSCC[C@H]([NH3+])C(=O)[O-].[H+]
Status: approved, chemically balanced.

Literature: PMID:23560066, PMID:27994052

These participants make up RHEA:52256: a 7(1)-hydroxybacteriochlorophyllide c + S-adenosyl-L-methionine + H2O = a 7(1),7(1)-dihydroxybacteriochlorophyllide c + 5'-deoxyadenosine + L-methionine + H(+)
Cross-references: MetaCyc RXN-18412; KEGG R10437
Comment: RHEA:52256 part of RHEA:52252
